Organism: Mus musculus
Source: PhosphoSitePlus kinase-substrate dataset
Notation: residue and position, then seven residues on each side, with modifiable residues in lower case

Substrates (5):
- Crtc2 (CREB regulated transcription coactivator 2): S171 sALNRtSsDsALHTs in TORC_M (in vivo, human kinase); S275 PAMNTGGsLPDLTNL in TORC_M (in vivo and in vitro, human kinase); S307 PSLSGGNsTTNLTHT in TORC_M (in vivo and in vitro, human kinase)
- Crtc3 (CREB regulated transcription coactivator 3): S162 SALNRTNsDSALHTS in TORC_M (in vitro, human kinase); S370 SLRLFsLsNPsLSTT (in vitro, human kinase); S62 LtQyHGGsLPNVSQL in TORC_N (in vitro, human kinase); S329 SGLQSsRsNPsIQAT (in vitro, human kinase); S162 SALNRTNsDSALHTS in TORC_M (in vivo); S370 SLRLFsLsNPsLSTT (in vivo); S62 LtQyHGGsLPNVSQL in TORC_N (in vivo); S329 SGLQSsRsNPsIQAT (in vivo)
- Panx1 (pannexin 1): S205 yLKTKKNsSHLIMKY in Innexin (in vivo, human kinase)
- Pde4d (phosphodiesterase 4D, cAMP specific): S141 SDsDyDLsPKSMSRN (in vivo and in vitro); S136 sFLYRSDsDyDLsPK (in vivo and in vitro)
- Srebf1 (sterol regulatory element binding transcription factor 1): S329 KSLKDLVsACGSGGG (in vitro, human kinase)

Kinase: Sik1 (salt inducible kinase 1)
